NHSL3: pathway-derived functional interactions
Reactome functional interaction network. Organism: Homo sapiens.

- NHSL3 is acted on by [expression control] HNF4A, HNF4G.